Regulator: Neural progenitor-specific SWI/SNF
Type: complex
Organism: Homo sapiens
Identifier: SIGNOR-C477
Members: ARID1A, ACTL6A, SMARCA2, ACTB, SMARCB1, SMARCD3, SMARCC2, PHF10, SMARCC1, SMARCE1, SMARCD1

Targets:
1. Neural progenitor-specific SWI/SNF (complex) up-regulates Epigenetic_regulation (phenotype) (indirect). PMID 25195934